msx1b (ZFIN:ZDB-GENE-980526-26)
Organism: Danio rerio
Type: Gene Ontology causal activity model

Annotated activities:
- msx1b acts causally upstream of or within dorsal/ventral pattern formation [PMID 16631154]
- msx1b acts causally upstream of or within fin regeneration [PMID 16273523]
- msx1b acts causally upstream of or within otic placode formation [PMID 16631154]
- msx1b acts causally upstream of or within regulation of neuron apoptotic process [PMID 20622853]
- msx1b acts causally upstream of or within embryonic viscerocranium morphogenesis [PMID 20622853]